Deoxyuridine (cpd00412) in ModelSEED biochemistry

formula C9H12N2O5, charge 0, mass 228.0; SMILES O=c1ccn([C@H]2C[C@H](O)[C@@H](CO)O2)c(=O)[nH]1; InChIKey MXHRCPNRJAMMIM-SHYZEUOFSA-N

Synonyms: 1-(2-deoxy-beta-D-erythro-pentofuranosyl)uracil; 2'-Deoxyuridine; 2'-deoxyuridine; 2-Deoxyuridine; dU; uracil 2'-deoxyriboside

KEGG C00526; MetaCyc DEOXYURIDINE; ChEBI 16450; BiGG duri

Formed in:
- H2O + dUMP => Phosphate + Deoxyuridine (rxn01521, EC 3.1.3.5)
- H2O + H+ + Deoxycytidine => NH3 + Deoxyuridine (rxn01800, EC 3.5.4.14, 3.5.4.5)
- H+ [outside] + Deoxyuridine [outside] <=> H+ [inside] + Deoxyuridine [inside] (rxn08376)
- Deoxyuridine [inside] <=> Deoxyuridine [outside] (rxn08377)
- H+ [outside] + Deoxyuridine [third compartment] <=> H+ [inside] + Deoxyuridine [inside] (rxn12418)
- Deoxycytidine => NH3 + Deoxyuridine (rxn30636)
- H2O + 2'-deoxyuridine 3'-monophosphate => Phosphate + Deoxyuridine (rxn48452)
Consumed in:
- O2 + 2-Oxoglutarate + Deoxyuridine => CO2 + Succinate + Uridine (rxn01369, EC 1.14.11.3)
- ATP + Deoxyuridine <=> ADP + H+ + dUMP (rxn01518, EC 2.7.1.21)
- Phosphate + Deoxyuridine <=> Uracil + deoxyribose-1-phosphate (rxn01799, EC 2.4.2.1, 2.4.2.23)
- O2 + 2-Oxoglutarate + Deoxyuridine => CO2 + Succinate + Uracil + Deoxyribonolactone (rxn01801, EC 1.14.11.10)
- Phosphate + Deoxyuridine <=> Thymine + deoxyribose-1-phosphate (rxn11089)
- Phosphate + Deoxyuridine => Uracil + Ribose 1-phosphate (rxn11285)
- Phosphate + Deoxyuridine <=> Uracil + DEOXY-RIBOSE-1P (rxn27423)